Nicotinate degradation in Pseudomonas putida (strain ATCC 47054 / DSM 6125 / CFBP 8728 / NCIMB 11950 / KT2440)

Class: Cofactor degradation

Member: Maleate isomerase, gene maiA (PP_3942), UniProt Q88FY4, EC 5.2.1.1
  maleate = fumarate [RHEA:13169]
  Function: Catalyzes cis-trans isomerization of the C2-C3 double bond in maleate to yield fumarate in the aerobic nicotinate degradation pathway.
  Evidence for the pathway: experimental (PMID:18678916)
Member: Nicotinate dehydrogenase subunit A, gene nicA (PP_3947), UniProt Q88FX9, EC 1.17.2.1
  2 Fe(III)-[cytochrome] + nicotinate + H2O = 2 Fe(II)-[cytochrome] + 6-hydroxynicotinate + 2 H(+) [RHEA:27417] PMID:18678916
  Cofactors: [2Fe-2S] cluster
  Evidence for the pathway: experimental (PMID:18678916)
Member: Nicotinate dehydrogenase subunit B, gene nicB (PP_3948), UniProt Q88FX8, EC 1.17.2.1
  2 Fe(III)-[cytochrome] + nicotinate + H2O = 2 Fe(II)-[cytochrome] + 6-hydroxynicotinate + 2 H(+) [RHEA:27417] PMID:18678916
  Cofactors: Mo-molybdopterin cytosine dinucleotide
  Location: Membrane; Single-pass membrane protein
  Function: Subunit of the two-component enzyme NicAB that mediates nicotinate hydroxylation, the first step in the aerobic nicotinate degradation pathway. Mediates conversion of nicotinate into 6-hydroxynicotinate (6HNA).
  Evidence for the pathway: experimental (PMID:18678916)
Member: 6-hydroxynicotinate 3-monooxygenase, gene nicC (PP_3944), UniProt Q88FY2, EC 1.14.13.114
  6-hydroxynicotinate + NADH + O2 + 2 H(+) = 2,5-dihydroxypyridine + CO2 + NAD(+) + H2O [RHEA:27333] PMID:18678916, PMID:27218267
  Cofactors: FAD
  Evidence for the pathway: experimental (PMID:18678916, PMID:27218267)
Member: N-formylmaleamate deformylase, gene nicD (PP_3943), UniProt Q88FY3, EC 3.5.1.106
  N-formylmaleamate + H2O = maleamate + formate + H(+) [RHEA:30843] PMID:18678916
  Evidence for the pathway: experimental (PMID:18678916)
Member: Maleamate amidohydrolase, gene nicF (PP_3941), UniProt Q88FY5, EC 3.5.1.107
  maleamate + H2O = maleate + NH4(+) [RHEA:27385] PMID:18678916
  Evidence for the pathway: experimental (PMID:18678916)
Member: 2,5-dihydroxypyridine 5,6-dioxygenase, gene nicX (PP_3945), UniProt Q88FY1, EC 1.13.11.9
  2,5-dihydroxypyridine + O2 = N-formylmaleamate + H(+) [RHEA:27522] PMID:18678916, PMID:5578917, PMID:5578918
  Cofactors: Fe(2+)
  Evidence for the pathway: experimental (PMID:18678916)
Regulator: HTH-type transcriptional repressor NicR, gene nicR (PP_3946), UniProt Q88FY0
  Function: Transcriptional repressor for the nicCDEFTP and nicXR operons, encoding the lower aerobic nicotinate degradation pathway. Acts under non-induced conditions: repression of the nicCDEFTP and nicXR operons becomes alleviated in presence of 6-hydroxynicotinate (6HNA).
  Evidence for the pathway: experimental (PMID:18678916, PMID:21450002)
Regulator: HTH-type transcriptional repressor NicS, gene nicS (PP_3949), UniProt Q88FX7
  Function: Transcriptional repressor for the nicAB operon, encoding the upper aerobic nicotinate degradation pathway. Acts under non-induced conditions: repression of the nicAB operon becomes alleviated in presence of either nicotinate or 6-hydroxynicotinate (6HNA).
  Evidence for the pathway: experimental (PMID:21450002)
